Exchange and demand reactions in Yarrowia lipolytica
Subsystem of OptFlux repository model iNL895, a genome-scale metabolic model of Yarrowia lipolytica. It holds 186 reactions.

Boundary reactions, cytoplasm, enters the system: 2',3'-cyclic AMP.

Boundary reactions, endoplasmic reticulum, leaves the system: O-mannosylated protein; farnesylated protein with methylated C-terminal; geranylgeranylated protein with methylated C-terminal; glycan G13046; episteryl palmitoleate; lanosteryl palmitoleate.

Boundary reactions, cytoplasm, leaves the system: biomass; YHR005C, myristoylated at G2, palmitoylated at C3; palmitoylated YAL014C; palmitoylated YAL030W; palmitoylated YBR023C; palmitoylated YDR468C.

Boundary reactions, vacuolar membrane, leaves the system: palmitoylated YEL013W.

Boundary reactions, vacuole, leaves the system: PIB1:phosphatidylinositol 3-phosphate.

Boundary reactions, cell envelope, leaves the system: 1D-myo-inositol 4,5-bisphosphate:AVO1:AVO2:BIT61:LST8:SLM1:TOR2:TSC11; 1D-myo-inositol 4,5-bisphosphate:AVO1:AVO2:BIT61:LST8:SLM2:TOR2:TSC11.

Boundary reactions, boundary, enters the system: (1->3)-beta-D-glucan; (R)-carnitine; (R)-lactate; (R)-pantothenate; (R,R)-2,3-butanediol; (S)-3-methyl-2-oxopentanoate; (S)-lactate; (S)-malate; 1-(sn-glycero-3-phospho)-1D-myo-inositol; 1-acylglycerophosphocholine; 2'-deoxyadenosine; deoxycytidine; 2'-deoxyguanosine; 2'-deoxyinosine; 2'-deoxyuridine; 2-hydroxybutyric acid; 2-isopropylmalate; 2-methylbutanol; 2-methylbutanal; 2-methylbutyl acetate; 2-oxoglutarate; 2-phenylethanol; 3-methylbutanal; 4-aminobenzoate; 5-aminolevulinate; 7,8-diaminononanoate; 8-amino-7-oxononanoate; 9H-xanthine; acetaldehyde; acetate; adenine; adenosine; adenosine 3',5'-bismonophosphate; allantoate; allantoin; alpha,alpha-trehalose; alpha-D-glucosamine 6-phosphate; bicarbonate; biotin; carbon dioxide; choline; citrate(3-); cytidine; cytosine; D-arabinose; D-fructose; D-galactose; D-galacturonate; D-glucitol; D-mannose; D-ribose; D-xylose; decanoate; dTTP; episterol; ergosterol; ethanol; ethanolamine; ethyl acetate; fatty acid; fecosterol; FMN; formate; fumarate; gamma-amino-gamma-cyanobutanoic acid; gamma-aminobutyrate; glutathione; glutathione disulfide; glycerol; L-glycine; glycolaldehyde; glyoxylate; guanine; guanosine; hexadecanal; hypoxanthine; indol-3-ylacetaldehyde; inosine; isoamyl acetate; isoamylol; isobutanol; isobutyl acetate; isobutyraldehyde; L-alanine; L-arabinitol; L-arabinose; L-arginine; L-asparagine; L-aspartate; L-cysteine; L-glucitol; L-glutamate; L-glutamine; L-histidine; L-isoleucine; L-leucine; L-lysine; L-methionine; L-phenylalanine; L-proline; L-serine; L-sorbose; L-threonine; L-tryptophan; L-tyrosine; L-valine; lanosterol; laurate; lignoceric acid; linoleic acid; maltose; melibiose; myo-inositol; myristate; myristoleate; N,N'-diformyldityrosine; NADP(+); nicotinate; NMN; octanoate; oleate; ornithine; oxaloacetate(2-); palmitate; palmitoleate; pectin; phenethyl acetate; phenylacetaldehyde; phospholipid; putrescine; pyridoxine; pyruvate; riboflavin; S-adenosyl-L-methionine; S-methyl-L-methionine; sn-glycero-3-phosphocholine; spermidine; spermine; stearate; succinate; sucrose; sulphite; taurine; thiamine(1+); thiamine(1+) diphosphate(1-); thiamine(1+) monophosphate; thymidine; thymine; tryptophol; uracil.

Boundary reactions, boundary, enters the system: urea; uridine; xanthosine; xylitol; zymosterol; 5-formyltetrahydrofolic acid; folic acid; (R)-mevalonate.

Boundary reactions, boundary, both ways: ammonium; D-glucose; iron(2+); oxygen; phosphate; potassium; sodium; sulphate; decane; hexadecane; tributyrin.